DctP (dctP, PA5167)

Organism: Pseudomonas aeruginosa PAO1
Location: Periplasmic
General function: dicarboxylic acid transport, C4-dicarboxylate transport, transport